Organism: Mycobacterium tuberculosis (strain ATCC 25618 / H37Rv)

Member: Pyridoxal 5'-phosphate synthase subunit PdxS, gene pdxS (Rv2606c), UniProt P9WII9, EC 4.3.3.6
  aldehydo-D-ribose 5-phosphate + D-glyceraldehyde 3-phosphate + L-glutamine = pyridoxal 5'-phosphate + L-glutamate + phosphate + 3 H2O + H(+) [RHEA:31507]
  Function: Catalyzes the formation of pyridoxal 5'-phosphate from ribose 5-phosphate (RBP), glyceraldehyde 3-phosphate (G3P) and ammonia. The ammonia is provided by the PdxT subunit. Can also use ribulose 5-phosphate and dihydroxyacetone phosphate as substrates, resulting from enzyme-catalyzed isomerization of RBP and G3P, respectively.
  Evidence for the pathway: by sequence model
Member: Pyridoxal 5'-phosphate synthase subunit PdxT, gene pdxT (Rv2604c), UniProt P9WII7, EC 4.3.3.6, 3.5.1.2
  aldehydo-D-ribose 5-phosphate + D-glyceraldehyde 3-phosphate + L-glutamine = pyridoxal 5'-phosphate + L-glutamate + phosphate + 3 H2O + H(+) [RHEA:31507]
  L-glutamine + H2O = L-glutamate + NH4(+) [RHEA:15889]
  Evidence for the pathway: by sequence model

Pathway: pyridoxal 5'-phosphate biosynthesis (cofactor biosynthesis) in Mycobacterium tuberculosis (strain ATCC 25618 / H37Rv).
